SPSB3: pathway-derived functional interactions
Reactome functional interaction network. Organism: Homo sapiens.

- SPSB3 is acted on by [catalysis] COPS2, COPS3, COPS4, COPS5, COPS6, COPS7A, COPS7B, COPS8, GPS1.
- SPSB3 is functionally linked, without direction, to [same complex, shared input] CAND1, CCDC22, COMMD1, DCUN1D1, NEDD8, UBE2F.
- SPSB3 is functionally linked, without direction, to [same complex] CUL5, ELOB, ELOC, RNF7.